# (Gal)2 (GlcNAc)4 (Man)3 (Asn)1
KEGG glycan G10801

Properties
- Mass: 1623.5 (Asn)
- Composition: (Gal)2 (GlcNAc)4 (Man)3 (Asn)1

Cross-references
- CCSD
- GlyTouCan: G43664YB
- JCGGDB: JCGG-STR030005
